Organism: Homo sapiens

Complexes listed under this subunit:
- E2F-1-DP-1 complex: E2F1, [this subunit] [CORUM, ComplexPortal; PMID 14755292, 7969176]
- E2F3-DP1 transcription factor complex: E2F3, [this subunit] [ComplexPortal; PMID 14755292]
- GABP(gamma)1-E2F1-DP1 complex: E2F1, [this subunit], GABPB2 [CORUM, Compleat; PMID 11884602]
- Trip(Br1)-Dp1-E2F1 complex: E2F1, [this subunit], TFDP2, TFDP3, SERTAD1 [Compleat; PMID 11331592]
- Trip(Br2)-Dp1-E2F1 complex: E2F1, SERTAD2, [this subunit], TFDP2, TFDP3 [Compleat; PMID 11331592]
- E2F2-DP1 transcription factor complex: [this subunit], E2F2 [ComplexPortal; PMID 14755292, 33952804]
- E2F4-DP1 transcriptional regulator complex: [this subunit], E2F4 [ComplexPortal, PDB; PMID 14755292, 27753528; PDB:5tuu]
- E2F6-DP1 transcriptional repressor complex: E2F6, [this subunit] [ComplexPortal, hu.MAP, hu.MAP2; PMID 14755292, 23954429, 9704927]

Subunit: TFDP1